Relations of Homo sapiens CTH in PathBank, through Pathway Commons
The pairs below are inferred automatically from reactions and complexes. Any citations are for those, not for the pair itself.

CTH catalyses a step that precedes the step catalysed by ADA; AMPD1; AQP8; ASRGL1; GMPR [PMID 10212249, 19261609, 23600844]; GMPS; GPT [PMID 1931970, 19261609, 23600844]; GPT2 [PMID 11863375, 19261609, 23600844]; HAL; ME1; PC; PKLR; PPCS [PMID 10212249, 10727430, 11923312, 12906824, 15189131, 19261609]; UPB1.